A mathematical model

Compartments: cell_cytoplasm (size 1); extracellular (size 100); cell_periplasm (size 0.25)

Species
- ACCOA [cell_cytoplasm]: initial 0.154743
- ACO [cell_cytoplasm]: initial 0.0321498
- ACP [cell_cytoplasm]: initial 0.0143909
- AKG [cell_cytoplasm]: initial 0.59787
- BPG [cell_cytoplasm]: initial 0.0654106
- CIT [cell_cytoplasm]: initial 0.0895305
- DAP [cell_cytoplasm]: initial 0.437094
- E4P [cell_cytoplasm]: initial 0.1313
- F6P [cell_cytoplasm]: initial 0.261766
- FDP [cell_cytoplasm]: initial 0.281808
- FUM [cell_cytoplasm]: initial 0.213115
- G6P [cell_cytoplasm]: initial 0.86113
- GAP [cell_cytoplasm]: initial 0.117183
- GL6P [cell_cytoplasm]: initial 0.00326165
- GLX [cell_cytoplasm]: initial 0.00881041
- ICIT [cell_cytoplasm]: initial 0.105782
- KDPG [cell_cytoplasm]: initial 0.0868177
- MAL [cell_cytoplasm]: initial 1.03215
- NAD [cell_cytoplasm]: initial 1.41154
- NADH [cell_cytoplasm]: initial 0.158456
- NADP [cell_cytoplasm]: initial 0.167837
- NADPH [cell_cytoplasm]: initial 0.0891628
- OAA [cell_cytoplasm]: initial 0.12784
- PEP [cell_cytoplasm]: initial 0.997038
- PGA2 [cell_cytoplasm]: initial 0.378297
- PGA3 [cell_cytoplasm]: initial 0.696274
- PGN [cell_cytoplasm]: initial 0.1316
- PYR [cell_cytoplasm]: initial 0.236891
- Q [cell_cytoplasm]: initial 0.326117
- QH2 [cell_cytoplasm]: initial 0.673883
- R5P [cell_cytoplasm]: initial 0.106842
- RU5P [cell_cytoplasm]: initial 0.341827
- S7P [cell_cytoplasm]: initial 0.141985
- SUC [cell_cytoplasm]: initial 0.216055
- SUCCOA [cell_cytoplasm]: initial 0.0410878
- X5P [cell_cytoplasm]: initial 0.506018
- ei [cell_cytoplasm]: initial 0.000334013
- eiP [cell_cytoplasm]: initial 0.00638116
- eiia [cell_cytoplasm]: initial 0.0142019
- eiiaP [cell_cytoplasm]: initial 0.480569
- eiicb [cell_cytoplasm]: initial 4.7191e-05
- eiicbP [cell_cytoplasm]: initial 0.000342621
- hpr [cell_cytoplasm]: initial 0.000191212
- hprP [cell_cytoplasm]: initial 0.00525081
- icd [cell_cytoplasm]: initial 0.000542744
- icdP [cell_cytoplasm]: initial 0.0514573
- tal [cell_cytoplasm]: initial 0.00278094
- talC3 [cell_cytoplasm]: initial 0.0572191
- tkt [cell_cytoplasm]: initial 0.0138308
- tktC2 [cell_cytoplasm]: initial 0.0561692
- ADP [cell_cytoplasm]: initial 0.598315
- AMP [cell_cytoplasm]: initial 0.186253
- ATP [cell_cytoplasm]: initial 2.5722
- CAMP [cell_cytoplasm]: initial 0.923131
- COA [cell_cytoplasm]: initial 0.5; fixed
- HCO3 [cell_cytoplasm]: initial 1.4; fixed
- P [cell_cytoplasm]: initial 9.76395
- MG [cell_cytoplasm]: initial 1; fixed
- MgADP [cell_cytoplasm]: initial 0.262683; fixed
- MgATP [cell_cytoplasm]: initial 2.37121; fixed
- MgFDP [cell_cytoplasm]: initial 0.0413815; fixed
- ASP [cell_cytoplasm]: initial 1.17
- CYS [cell_cytoplasm]: initial 0.085; fixed
- MN [cell_cytoplasm]: initial 0.3; fixed
- Hin [cell_cytoplasm]: initial 3.16228e-05; fixed
- H2O [cell_cytoplasm]: initial 1; fixed
- O2 [cell_cytoplasm]: initial 0.21; fixed
- FAD [cell_cytoplasm]: initial 0.253914
- FADH2 [cell_cytoplasm]: initial 0.746086
- ACE [cell_cytoplasm]: symbol ACEx; initial 0.000186708
- GLCx [extracellular]: initial 0.00633337
- Px [extracellular]: initial 10; fixed
- ACEx [extracellular]: symbol ACEx_0; initial 0.000186687
- Hout [cell_periplasm]: initial 5.37448e-05
- GLCp [cell_periplasm]: initial 0.00403337
- Pp [cell_periplasm]: initial 9.99943
- ACEp [cell_periplasm]: initial 0.000186697
- G3P [cell_cytoplasm]: initial 1
- GLY [cell_cytoplasm]: initial 1
- MCOA [cell_cytoplasm]: initial 1
- LGLU [cell_cytoplasm]: initial 1
- BA [cell_cytoplasm]: initial 1
- 3HPA [cell_cytoplasm]: symbol _3HPA; initial 0
- B12 [cell_cytoplasm]: initial 1
- 3HP [cell_cytoplasm]: symbol _3HP; initial 0
- 3HPCOA [cell_cytoplasm]: symbol _3HPCOA; initial 0
- AA [cell_cytoplasm]: initial 0
- AACOA [cell_cytoplasm]: initial 0
- AAp [cell_periplasm]: initial 0
- AAx [extracellular]: initial 0
- MCOAp [cell_periplasm]: initial 0
- MCOAx [extracellular]: initial 0
- BAp [cell_periplasm]: initial 0
- BAx [extracellular]: initial 0
- GLYp [cell_periplasm]: initial 0
- GLYx [extracellular]: initial 217.2
- DAH [cell_cytoplasm]: initial 1

Reactions
1. PGI: G6P [cell_cytoplasm] <=> F6P [cell_cytoplasm]
   modifiers: PEP [cell_cytoplasm] (lowers the rate), PGN [cell_cytoplasm] (lowers the rate)
   rate = cell * Function_for_PGI(F6P, G6P, Keq, KmF6P, KmG6P, KmPEP, PEP, Vmax, PGN, KmPGN)
   with Keq = 0.36, KmF6P = 0.147, KmG6P = 0.28, KmPEP = 1.999, Vmax = 2.32456, KmPGN = 0.515958
2. PFK: ATP [cell_cytoplasm] + F6P [cell_cytoplasm] <=> ADP [cell_cytoplasm] + FDP [cell_cytoplasm]
   modifiers: PEP [cell_cytoplasm] (lowers the rate), MgADP [cell_cytoplasm] (raises the rate), MgATP [cell_cytoplasm]
   rate = cell * Function_for_PFK(ATP, F6P, FDP, KefrADP, KefrPEP, KeftADP, KeftPEP, Keq, KirADP, KirATP, KirF6P, KirFDP, KitADP, KitATP, KitF6P, KitFDP, KmrADP, KmrATPMg, KmrF6P, KmrFDP, KmtADP, KmtATPMg, KmtF6P, KmtFDP, L0, MgADP, MgATP, PEP, Vmax, Wr, Wt, n)
   with KefrADP = 0.0735264, KefrPEP = 19.98, KeftADP = 9.009, KeftPEP = 0.26026, Keq = 1998, KirADP = 54.945, KirATP = 2.4975e-05, KirF6P = 1.84615, KirFDP = 0.045954, KitADP = 80.08, KitATP = 0.014014, KitF6P = 0.00856856, KitFDP = 50.5505, KmrADP = 0.690009, KmrATPMg = 8.12187e-05, KmrF6P = 2.05205e-05, KmrFDP = 10.01, KmtADP = 2.002, KmtATPMg = 3.34334, KmtF6P = 32.967, KmtFDP = 9.99, L0 = 14.0851, Vmax = 0.185253, Wr = 0.0237041, Wt = 0.146735, n = 4
3. FBA: FDP [cell_cytoplasm] <=> DAP [cell_cytoplasm] + GAP [cell_cytoplasm]
   modifier: PEP [cell_cytoplasm] (lowers the rate)
   rate = cell * Function_for_FBA(DAP, FDP, GAP, Keq, KmDAP, KmFDP, KmGAP, KmPEP, PEP, Vmax)
   with Keq = 0.18981, KmDAP = 0.13001, KmFDP = 0.12012, KmGAP = 0.13001, KmPEP = 0.5, Vmax = 21.6978
4. TPI: DAP [cell_cytoplasm] <=> GAP [cell_cytoplasm]
   rate = cell * Function_for_TPI(DAP, GAP, Keq, KmDAP, KmGAP, Vmax)
   with Keq = 0.270203, KmDAP = 0.01, KmGAP = 1.89301, Vmax = 24.1843
5. GDH: GAP [cell_cytoplasm] + NAD [cell_cytoplasm] + P [cell_cytoplasm] <=> BPG [cell_cytoplasm] + NADH [cell_cytoplasm]
   rate = cell * Function_for_GDH(BPG, GAP, Keq, KmBPG, KmGAP, KmNAD, KmNADH, KmP, NAD, NADH, P, Vmax)
   with Keq = 20, KmBPG = 0.2, KmGAP = 2.47265, KmNAD = 0.0110454, KmNADH = 3.69797, KmP = 0.017, Vmax = 8.66573
6. PGK: ADP [cell_cytoplasm] + BPG [cell_cytoplasm] <=> ATP [cell_cytoplasm] + PGA3 [cell_cytoplasm]
   modifiers: MgADP [cell_cytoplasm] (raises the rate), MgATP [cell_cytoplasm] (lowers the rate)
   rate = cell * Function_for_PGK(BPG, Keq, KmADPMg, KmATPMg, KmBPG, KmPGA3, MgADP, MgATP, PGA3, Vmax)
   with Keq = 99.9925, KmADPMg = 0.085416, KmATPMg = 3.47737, KmBPG = 0.0113296, KmPGA3 = 2.45722, Vmax = 16.1089
7. GPM: PGA3 [cell_cytoplasm] <=> PGA2 [cell_cytoplasm]
   rate = cell * Function_for_GPM(Keq, KmPGA2, KmPGA3, PGA2, PGA3, Vmax)
   with Keq = 0.565818, KmPGA2 = 1.9153, KmPGA3 = 0.115, Vmax = 10.9934
8. ENO: PGA2 [cell_cytoplasm] <=> PEP [cell_cytoplasm]
   rate = cell * Function_for_ENO(Keq, KmPEP, KmPGA2, PEP, PGA2, Vmax)
   with Keq = 3, KmPEP = 0.1, KmPGA2 = 0.1, Vmax = 11.7189
9. PYK: ADP [cell_cytoplasm] + PEP [cell_cytoplasm] => ATP [cell_cytoplasm] + PYR [cell_cytoplasm]
   modifiers: FDP [cell_cytoplasm] (raises the rate), G6P [cell_cytoplasm] (raises the rate), GL6P [cell_cytoplasm] (raises the rate), MgADP [cell_cytoplasm] (raises the rate), MgATP [cell_cytoplasm] (lowers the rate), R5P [cell_cytoplasm] (raises the rate), RU5P [cell_cytoplasm] (raises the rate), S7P [cell_cytoplasm] (raises the rate), SUCCOA [cell_cytoplasm] (lowers the rate), X5P [cell_cytoplasm] (raises the rate)
   rate = cell * Function_for_PYK(ADP, FDP, G6P, GL6P, KefrFDP, KefrG6P, KefrGL6P, KefrR5P, KefrRU5P, KefrS7P, KefrX5P, KeftATP, KeftSUCCOA, KirADP, KirATP, KirPEP, KirPYR, KirPyrATP, KitADP, KitATP, KitPEP, KitPYR, KitPyrATP, KmrADPMg, KmrPEP, KmtADPMg, KmtPEP, L0, MgADP, MgATP, PEP, PYR, R5P, RU5P, S7P, SUCCOA, Vmax, X5P, n)
   with KefrFDP = 0.449149, KefrG6P = 0.158746, KefrGL6P = 0.150482, KefrR5P = 9.33254, KefrRU5P = 1.53591, KefrS7P = 0.0785955, KefrX5P = 0.677374, KeftATP = 3.69117, KeftSUCCOA = 8.26406, KirADP = 0.517585, KirATP = 96.0333, KirPEP = 0.181056, KirPYR = 15.1403, KirPyrATP = 230.781, KitADP = 0.224911, KitATP = 0.039564, KitPEP = 0.465672, KitPYR = 0.2499, KitPyrATP = 11.3691, KmrADPMg = 0.326144, KmrPEP = 5.56368e-07, KmtADPMg = 0.054678, KmtPEP = 0.11475, L0 = 50.4818, Vmax = 0.74716, n = 4
10. ZWF: G6P [cell_cytoplasm] + NADP [cell_cytoplasm] <=> GL6P [cell_cytoplasm] + NADPH [cell_cytoplasm]
   rate = cell * Function_for_ZWF(G6P, GL6P, KdG6P, KdGL6P, Keq, KmG6P, KmGL6P, KmNADP, KmNADPH, NADP, NADPH, Vmax)
   with KdG6P = 0.192, KdGL6P = 0.02, Keq = 6e+10, KmG6P = 0.118525, KmGL6P = 0.328629, KmNADP = 0.0274, KmNADPH = 0.0168, Vmax = 0.2658
11. PGL: GL6P [cell_cytoplasm] <=> PGN [cell_cytoplasm]
   modifier: G6P [cell_cytoplasm] (lowers the rate)
   rate = cell * Function_for_PGL(G6P, GL6P, Keq, KiG6P, KmGL6P, KmPGN, PGN, Vmax)
   with Keq = 42.7572, KiG6P = 2.0001, KmGL6P = 0.022977, KmPGN = 9.99, Vmax = 11.5967
12. GND: NADP [cell_cytoplasm] + PGN [cell_cytoplasm] <=> NADPH [cell_cytoplasm] + RU5P [cell_cytoplasm] + HCO3 [cell_cytoplasm]
   modifiers: ATP [cell_cytoplasm] (lowers the rate), FDP [cell_cytoplasm] (lowers the rate)
   rate = cell * Function_for_GND(ATP, FDP, HCO3, KdHCO3, KdHCO3NADPH, KdNADP, KdNADPH, KdRu5P, KefATP, KefFbP, KefNADPATP, KefNADPFbP, Keq, KmHCO3, KmNADP, KmNADPH, KmPGN, KmRU5P, NADP, NADPH, PGN, RU5P, Vmax)
   with KdHCO3 = 58.8951, KdHCO3NADPH = 9.7257, KdNADP = 0.116989, KdNADPH = 0.00340034, KdRu5P = 0.0440044, KefATP = 0.0650065, KefFbP = 0.0129987, KefNADPATP = 0.139986, KefNADPFbP = 0.00519948, Keq = 49.962, KmHCO3 = 6.41899, KmNADP = 0.049, KmNADPH = 68.3828, KmPGN = 0.093, KmRU5P = 45.1977, Vmax = 4.08105
13. RPE: RU5P [cell_cytoplasm] <=> X5P [cell_cytoplasm]
   rate = cell * Function_for_RPE(Keq, KmRU5P, KmX5P, RU5P, Vmax, X5P)
   with Keq = 1.5015, KmRU5P = 0.872522, KmX5P = 0.893607, Vmax = 6.00103
14. RPI: RU5P [cell_cytoplasm] <=> R5P [cell_cytoplasm]
   modifier: E4P [cell_cytoplasm] (lowers the rate)
   rate = cell * Function_for_RPI(E4P, Keq, KmE4P, KmR5P, KmRU5P, R5P, RU5P, Vmax)
   with Keq = 0.330093, KmE4P = 0.67067, KmR5P = 3.09715, KmRU5P = 4.40263, Vmax = 8
15. X5P_GAP_TKT: tkt [cell_cytoplasm] + X5P [cell_cytoplasm] <=> GAP [cell_cytoplasm] + tktC2 [cell_cytoplasm]
   rate = cell * Function_for_X5P_GAP_TKT(GAP, Keq, X5P, kcat, tkt, tktC2)
   with Keq = 1.001, kcat = 40
16. F6P_E4P_TKT: E4P [cell_cytoplasm] + tktC2 [cell_cytoplasm] <=> F6P [cell_cytoplasm] + tkt [cell_cytoplasm]
   rate = cell * Function_for_F6P_E4P_TKT(E4P, F6P, Keq, kcat, tkt, tktC2)
   with Keq = 0.5005, kcat = 40.0002
17. S7P_R5P_TKT: R5P [cell_cytoplasm] + tktC2 [cell_cytoplasm] <=> S7P [cell_cytoplasm] + tkt [cell_cytoplasm]
   rate = cell * Function_for_S7P_R5P_TKT(Keq, R5P, S7P, kcat, tkt, tktC2)
   with Keq = 0.33033, kcat = 199.979
18. F6P_GAP_TAL: GAP [cell_cytoplasm] + talC3 [cell_cytoplasm] <=> F6P [cell_cytoplasm] + tal [cell_cytoplasm]
   rate = cell * Function_for_F6P_GAP_TAL(F6P, GAP, Keq, kcat, tal, talC3)
   with Keq = 0.11011, kcat = 119.992
19. S7P_E4P_TAL: S7P [cell_cytoplasm] + tal [cell_cytoplasm] <=> E4P [cell_cytoplasm] + talC3 [cell_cytoplasm]
   rate = cell * Function_for_S7P_E4P_TAL(E4P, Keq, S7P, kcat, tal, talC3)
   with Keq = 26.6266, kcat = 99.9991
20. FBP: FDP [cell_cytoplasm] => F6P [cell_cytoplasm] + P [cell_cytoplasm]
   modifiers: AMP [cell_cytoplasm] (lowers the rate), MG [cell_cytoplasm] (raises the rate), MgFDP [cell_cytoplasm] (raises the rate)
   rate = cell * Function_for_FBP(AMP, F6P, FDP, KdFDPMg, KirAMP, KirAMPFDP, KirF6P, KirF6PMg, KirFDP, KirFDPMg, KirFDPMgMg, KirP, KirPF6P, KirPF6PMg, KirPMg, KitAMP, KitAMPFDP, KitF6P, KitF6PMg, KitFDP, KitFDPMg, KitFDPMgMg, KitP, KitPF6P, KitPF6PMg, KitPMg, KmrFDP, KmrMg, KmtFDP, KmtMg, L0, MG, MgFDP, P, Vmax, n)
   with KirAMP = 0.00122122, KirAMPFDP = 0.256256, KirF6P = 1.12112, KirF6PMg = 0.384615, KirFDP = 1.35327, KirFDPMg = 0.75924, KirFDPMgMg = 0.356356, KirP = 3.16316, KirPF6P = 6.60538, KirPF6PMg = 48.4484, KirPMg = 0.856, KitAMP = 0.000255, KitAMPFDP = 690, KitF6P = 0.304, KitF6PMg = 315, KitFDP = 0.043101, KitFDPMg = 0.00642, KitFDPMgMg = 100, KitP = 0.642, KitPF6P = 0.00689, KitPF6PMg = 16.5, KitPMg = 539, KmrFDP = 0.0636141, KmrMg = 0.039039, KmtFDP = 1e-05, KmtMg = 55.055, L0 = 0.000815, Vmax = 0.215583, n = 4
21. PPC: PEP [cell_cytoplasm] + HCO3 [cell_cytoplasm] <=> OAA [cell_cytoplasm] + P [cell_cytoplasm]
   modifiers: ACCOA [cell_cytoplasm] (raises the rate), CIT [cell_cytoplasm] (lowers the rate), FDP [cell_cytoplasm] (raises the rate), FUM [cell_cytoplasm] (lowers the rate), MAL [cell_cytoplasm] (lowers the rate), SUC [cell_cytoplasm] (lowers the rate), ASP [cell_cytoplasm], CYS [cell_cytoplasm] (raises the rate)
   rate = cell * Function_for_PPC(ACCOA, ASP, CIT, CYS, FDP, FUM, HCO3, KdrOAA, KdrPEP, KdtOAA, KdtPEP, KefrACCOA, KefrASP, KefrCIT, KefrCYS, KefrFDP, KefrFDPACCOA, KefrFUM, KefrMAL, KefrSUC, KeftACCOA, KeftASP, KeftCIT, KeftCYS, KeftFDP, KeftFDPACCOA, KeftFUM, KeftMAL, KeftSUC, Keq, KmrHCO3, KmrOAA, KmrP, KmrPEP, KmtHCO3, KmtOAA, KmtP, KmtPEP, L0, MAL, OAA, P, PEP, SUC, Vmax, n)
   with KdrOAA = 4.35404, KdrPEP = 655.591, KdtOAA = 17.9127, KdtPEP = 0.0121991, KefrACCOA = 0.140029, KefrASP = 0.389183, KefrCIT = 34.4277, KefrCYS = 0.000448843, KefrFDP = 9.99126, KefrFDPACCOA = 0.0156251, KefrFUM = 2.7475, KefrMAL = 0.23002, KefrSUC = 22.9834, KeftACCOA = 1.27598, KeftASP = 27.4729, KeftCIT = 0.521945, KeftCYS = 0.977374, KeftFDP = 13.2064, KeftFDPACCOA = 47.7563, KeftFUM = 9.76119, KeftMAL = 0.737283, KeftSUC = 107.18, Keq = 149.705, KmrHCO3 = 0.00219811, KmrOAA = 13.0469, KmrP = 0.663356, KmrPEP = 3.20089, KmtHCO3 = 0.00220031, KmtOAA = 6.80995, KmtP = 0.285131, KmtPEP = 5.12497, L0 = 6.37209e-06, Vmax = 21.439, n = 4.00319
22. PCK: ATP [cell_cytoplasm] + OAA [cell_cytoplasm] <=> ADP [cell_cytoplasm] + PEP [cell_cytoplasm] + HCO3 [cell_cytoplasm]
   modifiers: MgADP [cell_cytoplasm] (lowers the rate), MgATP [cell_cytoplasm] (raises the rate)
   rate = cell * Function_for_PCK(ADP, HCO3, Keq, KmADP, KmATP, KmHCO3, KmOAA, KmPEP, MgADP, MgATP, OAA, PEP, Vmax)
   with Keq = 1.88166, KmADP = 0.04997, KmATP = 0.0600418, KmHCO3 = 2.6319, KmOAA = 0.66966, KmPEP = 0.0699833, Vmax = 8.08777
23. PPS: ATP [cell_cytoplasm] + PYR [cell_cytoplasm] <=> AMP [cell_cytoplasm] + PEP [cell_cytoplasm] + P [cell_cytoplasm]
   modifiers: ADP [cell_cytoplasm] (lowers the rate), AKG [cell_cytoplasm] (lowers the rate), OAA [cell_cytoplasm] (lowers the rate), MG [cell_cytoplasm] (raises the rate), MgADP [cell_cytoplasm] (raises the rate), MgATP [cell_cytoplasm]
   rate = cell * Function_for_PPS(ADP, AKG, AMP, ATP, KdADPMg, KdAMP, KdATPMg, KdATPMgPPS, KdMg, KdP, KdPEP, KdPYR, KefADP, KefAKG, KefATP, KefOAA, Keq, KmAMP, KmATPMg, KmP, KmPEP, KmPYR, MG, MgADP, MgATP, OAA, P, PEP, PYR, Vmax, W, alpha)
   with KdAMP = 1480, KdATPMgPPS = 0.0549, KdMg = 36.9, KdP = 346, KdPEP = 95.7, KdPYR = 2740, KefADP = 0.0283, KefAKG = 0.274, KefATP = 0.000628, KefOAA = 0.796, Keq = 200000, KmAMP = 0.000384, KmATPMg = 0.0549, KmP = 84.4, KmPEP = 20.7, KmPYR = 0.229, Vmax = 0.0163772, W = 10, alpha = 38900
24. MAE: MAL [cell_cytoplasm] + NAD [cell_cytoplasm] => NADH [cell_cytoplasm] + PYR [cell_cytoplasm] + HCO3 [cell_cytoplasm]
   modifiers: ATP [cell_cytoplasm] (lowers the rate), ACCOA [cell_cytoplasm] (lowers the rate), COA [cell_cytoplasm] (raises the rate), MG [cell_cytoplasm] (raises the rate), ASP [cell_cytoplasm] (raises the rate), MN [cell_cytoplasm] (lowers the rate)
   rate = cell * Function_for_MAD(ACCOA, ASP, ATP, COA, KefrACCOA, KefrASP, KefrATP, KefrCOA, KeftACCOA, KeftASP, KeftATP, KeftCOA, KirNAD, KitNAD, KmrMAL, KmrMg, KmrMn, KmrNAD, KmtMAL, KmtMg, KmtMn, KmtNAD, L0, MAL, MG, MN, NAD, Vmax, n)
   with KefrACCOA = 1.83336, KefrASP = 0.362142, KefrATP = 88.9752, KefrCOA = 0.268, KeftACCOA = 0.197, KeftASP = 0.583, KeftATP = 0.26, KeftCOA = 0.268, KirNAD = 0.636457, KitNAD = 0.990398, KmrMAL = 0.212913, KmrMg = 0.191871, KmrMn = 0.272568, KmrNAD = 1.36636, KmtMAL = 0.093, KmtMg = 2.37681, KmtMn = 0.410198, KmtNAD = 0.108, L0 = 19.9, Vmax = 6.64269, n = 4
25. PDH: COA [cell_cytoplasm] + NAD [cell_cytoplasm] + PYR [cell_cytoplasm] <=> ACCOA [cell_cytoplasm] + NADH [cell_cytoplasm] + HCO3 [cell_cytoplasm]
   rate = cell * Function_for_PDH(ACCOA, COA, HCO3, Keq, KmACCOA, KmCOA, KmHCO3, KmNAD, KmNADH, KmPYR, NAD, NADH, PYR, Vmax)
   with Keq = 3138.16, KmACCOA = 10.174, KmCOA = 0.00500461, KmHCO3 = 0.00545112, KmNAD = 0.00999, KmNADH = 6.63512, KmPYR = 2, Vmax = 961.706
26. GLT: ACCOA [cell_cytoplasm] + OAA [cell_cytoplasm] <=> CIT [cell_cytoplasm] + COA [cell_cytoplasm]
   modifiers: ATP [cell_cytoplasm] (lowers the rate), AKG [cell_cytoplasm] (lowers the rate), NADH [cell_cytoplasm] (lowers the rate)
   rate = cell * Function_for_GLT(ACCOA, AKG, ATP, CIT, COA, KdACCOA0, KdcsCIT, KdcsCOA, KdcsOAA, Keq, Ki1AKG, Ki1NADH, Ki2AKG, Ki2NADH, KiATP, KmACCOA0, KmOAA0, KmcsCIT, KmcsCOA, NADH, OAA, Vmax)
   with KdACCOA0 = 0.699309, KdcsCIT = 7.38128, KdcsCOA = 0.00174282, KdcsOAA = 0.154601, Keq = 83067.1, Ki1AKG = 0.0150083, Ki1NADH = 0.000330313, Ki2AKG = 0.256252, Ki2NADH = 0.0504, KiATP = 0.579939, KmACCOA0 = 0.119974, KmOAA0 = 0.00123458, KmcsCIT = 1.15715, KmcsCOA = 9.6344e-05, Vmax = 57.0584
27. ACN_1: CIT [cell_cytoplasm] <=> ACO [cell_cytoplasm]
   modifier: ICIT [cell_cytoplasm] (lowers the rate)
   rate = cell * Function_for_ACN_1(ACO, CIT, ICIT, Keq, KmACO_ACN, KmCIT_ACN, KmICIT_ACN, Vmax)
   with Keq = 0.384503, Vmax = 9.72413
28. ACN_2: ACO [cell_cytoplasm] <=> ICIT [cell_cytoplasm]
   modifier: CIT [cell_cytoplasm] (lowers the rate)
   rate = cell * Function_for_ACN_2(ACO, CIT, ICIT, Keq, KmACO_ACN, KmCIT_ACN, KmICIT_ACN, Vmax)
   with Keq = 3.49183, Vmax = 9.86571
29. ICD: ICIT [cell_cytoplasm] + NADP [cell_cytoplasm] <=> AKG [cell_cytoplasm] + NADPH [cell_cytoplasm] + HCO3 [cell_cytoplasm]
   modifier: icd [cell_cytoplasm] (raises the rate)
   rate = cell * Function_for_ICD(AKG, ICIT, Keq, KmAKG, KmICIT, KmNADP, KmNADPH, NADP, NADPH, icd, kcat)
   with Keq = 28.1631, KmAKG = 0.038038, KmICIT = 0.010989, KmNADP = 0.005994, KmNADPH = 0.000683333, kcat = 2461.97
30. LPD: COA [cell_cytoplasm] + AKG [cell_cytoplasm] + NAD [cell_cytoplasm] => NADH [cell_cytoplasm] + SUCCOA [cell_cytoplasm] + HCO3 [cell_cytoplasm]
   rate = cell * Function_for_LPD(AKG, COA, KdAKG, KmAKG, KmCOA, KmNAD, NAD, Vmax, alpha)
   with KdAKG = 14.9386, KmAKG = 0.020002, KmCOA = 0.0760076, KmNAD = 0.0980098, Vmax = 0.0684413, alpha = 16.4304
31. SK: ADP [cell_cytoplasm] + SUCCOA [cell_cytoplasm] + P [cell_cytoplasm] <=> ATP [cell_cytoplasm] + COA [cell_cytoplasm] + SUC [cell_cytoplasm]
   rate = cell * Function_for_SK(ADP, ATP, COA, Keq, KmADP, KmATP, KmCOA, KmP, KmSUC, KmSUCCOA, P, SUC, SUCCOA, Vmax)
   with Keq = 1.15994, KmADP = 0.00868475, KmATP = 0.102321, KmCOA = 0.255019, KmP = 0.914709, KmSUC = 0.800744, KmSUCCOA = 0.0085, Vmax = 76.8163
32. SDH: FAD [cell_cytoplasm] + SUC [cell_cytoplasm] <=> FUM [cell_cytoplasm] + FADH2 [cell_cytoplasm]
   rate = cell * Function_for_SDH(FUM, KefFUM, KefSUC, Keq, KmFUM, KmQ, KmQH2, KmSUC, FAD, FADH2, SUC, Vmax)
   with KefFUM = 0.067048, KefSUC = 0.0322425, Keq = 2250, KmFUM = 1.36019, KmQ = 0.00160718, KmQH2 = 0.00611663, KmSUC = 0.805727, Vmax = 1.56184
33. FUMA: FUM [cell_cytoplasm] <=> MAL [cell_cytoplasm]
   rate = cell * Function_for_FUMA(FUM, Keq, KmFUM, KmMAL, MAL, Vmax)
   with Keq = 4.99966, KmFUM = 0.6, KmMAL = 0.7, Vmax = 53.3414
34. MQO: MAL [cell_cytoplasm] + Q [cell_cytoplasm] <=> OAA [cell_cytoplasm] + QH2 [cell_cytoplasm]
   rate = cell * Function_for_MQO(Keq, KmMAL, KmOAA, KmQ, KmQH2, MAL, OAA, Q, QH2, Vmax)
   with Keq = 9, KmMAL = 0.435, KmOAA = 75.8036, KmQ = 0.0414, KmQH2 = 8.77942, Vmax = 4.62283
35. MDH: QH2 [cell_cytoplasm] + OAA [cell_cytoplasm] <=> MAL [cell_cytoplasm] + Q [cell_cytoplasm]
   modifiers: NAD [cell_cytoplasm] (lowers the rate), NADH [cell_cytoplasm] (raises the rate)
   rate = cell * Function_for_MDH(Keq, KiNAD, KiNADH, KiOAA, KmMAL, KmNAD, KmNADH, KmOAA, MAL, NAD, NADH, OAA, Vmax)
   with Keq = 100000, KiNAD = 0.0233122, KiNADH = 0.000196981, KiOAA = 2.46446, KmMAL = 0.86, KmNAD = 0.64, KmNADH = 0.003, KmOAA = 0.001, Vmax = 6.11492
36. ACEA: ICIT [cell_cytoplasm] <=> GLX [cell_cytoplasm] + SUC [cell_cytoplasm]
   modifiers: PEP [cell_cytoplasm] (lowers the rate), PGA3 [cell_cytoplasm] (lowers the rate)
   rate = cell * Function_for_ACEA(GLX, ICIT, KdICITsuc, KdPEP, KdPEPglx, KdPEPicit, KdPGA3, KdSUC, Keq, KmGLX, KmICIT, KmSUC, PEP, PGA3, SUC, Vmax)
   with KdICITsuc = 0.00489074, KdPEP = 1.05105, KdPEPglx = 0.0358555, KdPEPicit = 0.164263, KdPGA3 = 0.8, KdSUC = 0.53053, Keq = 8.8088, KmGLX = 0.13013, KmICIT = 0.063063, KmSUC = 0.58941, Vmax = 1.52595
37. ACEB: ACCOA [cell_cytoplasm] + GLX [cell_cytoplasm] <=> COA [cell_cytoplasm] + MAL [cell_cytoplasm]
   rate = cell * Function_for_ACEB(ACCOA, COA, GLX, Keq, KmACCOA, KmCOA, KmGLX, KmMAL, MAL, Vmax)
   with Keq = 230000, KmACCOA = 0.009, KmCOA = 10.5652, KmGLX = 0.021, KmMAL = 15.0572, Vmax = 0.352769
38. ACEK_1: ATP [cell_cytoplasm] + icd [cell_cytoplasm] <=> ADP [cell_cytoplasm] + icdP [cell_cytoplasm]
   rate = cell * Function_for_ACEK_1(ADP, ATP, Keq, icd, icdP, k)
   with Keq = 888, k = 1.25457
39. ACEK_2: icdP [cell_cytoplasm] <=> icd [cell_cytoplasm] + P [cell_cytoplasm]
   rate = cell * Function_for_ACEK_2(Keq, P, icd, icdP, k)
   with Keq = 400, k = 0.0332
40. EDD: PGN [cell_cytoplasm] <=> KDPG [cell_cytoplasm]
   rate = cell * Function_for_EDD(KDPG, Keq, KmKDPG, KmPGN, PGN, Vmax)
   with Keq = 1000, KmKDPG = 0.318316, KmPGN = 0.6, Vmax = 0.111359
41. EDA: KDPG [cell_cytoplasm] <=> GAP [cell_cytoplasm] + PYR [cell_cytoplasm]
   rate = cell * Function_for_EDA(GAP, KDPG, Keq, KmGAP, KmKDPG, KmPYR, PYR, Vmax)
   with Keq = 0.5, KmGAP = 86.678, KmKDPG = 0.06, KmPYR = 10, Vmax = 0.0775241
42. NDHI: NADH [cell_cytoplasm] + Q [cell_cytoplasm] + 4 Hin [cell_cytoplasm] <=> NAD [cell_cytoplasm] + QH2 [cell_cytoplasm] + 4 Hout [cell_periplasm]
   modifiers: Hin [cell_cytoplasm], Hout [cell_periplasm]
   rate = Function_for_NDH1(Vmax, Hin, Hout, NADH, Q, NAD, QH2, KeqNDH)
   with Vmax = 23.0735
43. PNT: NAD [cell_cytoplasm] + NADPH [cell_cytoplasm] <=> NADH [cell_cytoplasm] + NADP [cell_cytoplasm]
   rate = cell * Function_for_PNT(Keq, NAD, NADH, NADP, NADPH, k)
   with Keq = 0.181891, k = 2.49441
44. ADK: AMP [cell_cytoplasm] + ATP [cell_cytoplasm] <=> 2 ADP [cell_cytoplasm]
   rate = cell * Function_for_ADK(ADP, AMP, ATP, Keq, k)
   with Keq = 0.962758, k = 0.242256
45. ATP_SYN: ADP [cell_cytoplasm] + P [cell_cytoplasm] + 4 Hout [cell_periplasm] <=> ATP [cell_cytoplasm] + 4 Hin [cell_cytoplasm]
   modifiers: Hin [cell_cytoplasm], Hout [cell_periplasm]
   rate = Function_for_ATP_SYN(Vmax, Hin, Hout, ADP, P, ATP, Keq)
   with Vmax = 108.733, Keq = 49.8315
46. CYA: ATP [cell_cytoplasm] <=> CAMP [cell_cytoplasm] + 2 P [cell_cytoplasm]
   modifier: eiiaP [cell_cytoplasm] (raises the rate)
   rate = cell * Function_for_CYA(ATP, CAMP, Keq, P, k, eiiaP, KaeiiaP)
   with Keq = 2591.19, k = 0.00414418, KaeiiaP = 0.180981
47. DOS: CAMP [cell_cytoplasm] <=> AMP [cell_cytoplasm]
   rate = cell * Function_for_DOS(AMP, CAMP, Keq, k)
   with Keq = 674.242, k = 0.00828
48. ACK: ACP [cell_cytoplasm] + ADP [cell_cytoplasm] <=> ACE [cell_cytoplasm] + ATP [cell_cytoplasm]
   rate = cell * Function_for_ACK(ACEx, ACP, ADP, ATP, Keq, KmACE, KmACP, KmADP, KmATP, Vmax, cell)
   with Keq = 174, KmACE = 7, KmACP = 0.16, KmADP = 0.5, KmATP = 0.07, Vmax = 7.23
49. ACS: ACE [cell_cytoplasm] + ATP [cell_cytoplasm] + COA [cell_cytoplasm] => ACCOA [cell_cytoplasm] + AMP [cell_cytoplasm] + 2 P [cell_cytoplasm]
   rate = cell * Function_for_ACS(ACEx, ATP, COA, KmACE, KmATP, KmCOA, Vmax, cell)
   with KmACE = 0.07, KmATP = 0.1, KmCOA = 0.01, Vmax = 7.3
50. PTA: ACCOA [cell_cytoplasm] + P [cell_cytoplasm] <=> COA [cell_cytoplasm] + ACP [cell_cytoplasm]
   rate = cell * Function_for_PTA(ACCOA, ACP, COA, Keq, KiACCOA, KiACP, KiCOA, KiP, KmACP, KmP, P, Vmax)
   with Keq = 0.0053952, KiACCOA = 0.2, KiACP = 0.2, KiCOA = 0.029, KiP = 13.54, KmACP = 0.7, KmP = 6.1, Vmax = 2.7
51. PTS_0: ei [cell_cytoplasm] + PEP [cell_cytoplasm] <=> eiP [cell_cytoplasm] + PYR [cell_cytoplasm]
   rate = cell * Function_for_PTS_0(KmPEP, KmPYR, PEP, PYR, ei, eiP, kF, kR)
   with KmPEP = 0.6, KmPYR = 1, kF = 12000, kR = 8000
52. PTS_1: hpr [cell_cytoplasm] + eiP [cell_cytoplasm] <=> hprP [cell_cytoplasm] + ei [cell_cytoplasm]
   rate = cell * (k1 * hpr * eiP - k2 * hprP * ei)
   with k1 = 200000, k2 = 8000
53. PTS_2: eiia [cell_cytoplasm] + hprP [cell_cytoplasm] <=> eiiaP [cell_cytoplasm] + hpr [cell_cytoplasm]
   rate = cell * (k1 * eiia * hprP - k2 * eiiaP * hpr)
   with k1 = 61000, k2 = 47000
54. PTS_3: eiicb [cell_cytoplasm] + eiiaP [cell_cytoplasm] <=> eiicbP [cell_cytoplasm] + eiia [cell_cytoplasm]
   rate = cell * (k1 * eiicb * eiiaP - k2 * eiicbP * eiia)
   with k1 = 11000, k2 = 4000
55. PTS_4: GLCp [cell_periplasm] + eiicbP [cell_cytoplasm] <=> G6P [cell_cytoplasm] + eiicb [cell_cytoplasm]
   rate = Function_for_PTS_4(G6P, GLCp, KmG6P, KmGLC, cell, eiicb, eiicbP, kF, kR)
   with KmG6P = 2125.91, KmGLC = 0.02, kF = 4000, kR = 1e-05
56. _GLC_FEED: (nothing) => GLCx [extracellular]
   rate = extracellular * Function_for_GLC_FEED(FEED, cell, extracellular)
57. CYTBO: 2 QH2 [cell_cytoplasm] + 8 Hin [cell_cytoplasm] + O2 [cell_cytoplasm] <=> 2 Q [cell_cytoplasm] + 8 Hout [cell_periplasm] + 2 H2O [cell_cytoplasm]
   modifiers: Hin [cell_cytoplasm], Hout [cell_periplasm]
   rate = Function_for_CYTBO(Vmax, Hin, Hout, Keq, O2, QH2, Q)
   with Vmax = 8.54045, Keq = 12.067
58. SQR: FADH2 [cell_cytoplasm] + Q [cell_cytoplasm] <=> FAD [cell_cytoplasm] + QH2 [cell_cytoplasm]
   rate = cell * Function_for_SQR(FADH2, Q, FAD, QH2, Keq, Vmax)
   with Keq = 0.94033, Vmax = 3.41617
59. NDHII: NADH [cell_cytoplasm] + Q [cell_cytoplasm] <=> NAD [cell_cytoplasm] + QH2 [cell_cytoplasm]
   rate = cell * Function_for_NDH2(Vmax, NADH, Q, NAD, QH2, KeqNDH)
   with Vmax = 30.8306
60. GROWTH: 116 G6P [cell_cytoplasm] + 204 E4P [cell_cytoplasm] + 845 PGA3 [cell_cytoplasm] + 1010 OAA [cell_cytoplasm] + 610 AKG [cell_cytoplasm] + 1601 PYR [cell_cytoplasm] + 507 R5P [cell_cytoplasm] + 293 PEP [cell_cytoplasm] + 73 GAP [cell_cytoplasm] + 40 F6P [cell_cytoplasm] + 10169 NADPH [cell_cytoplasm] + 2118 ACCOA [cell_cytoplasm] + 2004 NAD [cell_cytoplasm] + 30508 ATP [cell_cytoplasm] => 10169 NADP [cell_cytoplasm] + 2118 COA [cell_cytoplasm] + 2004 NADH [cell_cytoplasm] + 30508 ADP [cell_cytoplasm] + 30508 P [cell_cytoplasm]
   rate = cell * Function_for_GROWTH(Vmax, G6P, E4P, PGA3, OAA, AKG, PYR, R5P, PEP, GAP, F6P, NADPH, ACCOA, NAD, ATP, KmG6P, KmE4P, KmPGA3, KmOAA, KmAKG, KmPYR, KmR5P, KmPEP, KmGAP, KmF6P, KmNADPH, KmACCOA, KmNAD, KmATP)
   with Vmax = 9.74137, KmG6P = 1.20911, KmE4P = 1.63298, KmPGA3 = 0.0764619, KmOAA = 0.0248351, KmAKG = 5.11989, KmPYR = 0.00463904, KmR5P = 0.021234, KmPEP = 0.457734, KmGAP = 0.024854, KmF6P = 0.366423, KmNADPH = 3.59774, KmACCOA = 0.0494404, KmNAD = 2.82239, KmATP = 0.0468266
61. ATP_MAINTENANCE: ATP [cell_cytoplasm] <=> ADP [cell_cytoplasm] + P [cell_cytoplasm]
   rate = cell * Function_for_ATP_MAINTENANCE(Vmax, ADP, P, ATP, Keq)
   with Vmax = 1.30166, Keq = 3.63369

This is Oliveira2020 - Glycerol pathway for Acrylic Acid production from glycerol (BioModels MODEL2010040005).



Glycerol pathway for Acrylic Acid production from glycerol. (part 1 of 2)